Organism: Homo sapiens

Regulation collected from pathway and interaction resources:
- MYC (Myc proto-oncogene protein) inhibits [this gene product] [SPIKE; PMID 17093053]
- SMARCA4 (SWI/SNF-related matrix-associated actin-dependent regulator of chromatin subfamily A member 4) regulates transcription of [this gene product] [PAZAR; PMID 19505939]
- Binding partners, no direction known: AHSG [HINT, HPRD; PMID 12140560, 17116465]; GJB2 [SPIKE; PMID 15109709, 17494702]; HHIP [SPIKE; PMID 16682404]; ITGB1 [HINT, HPRD; PMID 16275327, 33961781, 12140560]; SKP1 [BioGRID, HINT, HPRD, HuRI, InnateDB, IntAct, Lit-BM-17, SPIKE; PMID 17389369, 18284940, 32931479, 9857061, 10531037, 15109709, 17494702, 18203720, 19159283, 33961781, 10531035, 25416956, 32296183, 27705803]

Intercellular roles and location: intracellular

Target: FBXO2
Identifier: Q9UK22
Protein name: F-box only protein 2